Organism: Anaeromyxobacter sp. (strain Fw109-5)

Sub-pathway: glycine from L-threonine
Step 1 of 2: L-threonine 3-dehydrogenase, gene tdh (Anae109_2931), UniProt A7HEI5, EC 1.1.1.103
  L-threonine + NAD(+) = (2S)-2-amino-3-oxobutanoate + NADH + H(+) [RHEA:13161]
  Cofactors: Zn(2+)
  Location: Cytoplasm
  Function: Catalyzes the NAD(+)-dependent oxidation of L-threonine to 2-amino-3-ketobutyrate.
  Evidence for the pathway: by sequence model

Pathway: L-threonine degradation via oxydo-reductase pathway (amino-acid degradation) in Anaeromyxobacter sp. (strain Fw109-5).
